HC-toxin biosynthesis in Cochliobolus carbonum (Maize leaf spot fungus) (Bipolaris zeicola)

Class: Mycotoxin biosynthesis

Member: HC-toxin synthetase, gene HTS1, UniProt Q01886, EC 6.3.2.-
  Cofactors: pantetheine 4'-phosphate
  Function: Non-ribosomal peptide synthetase, part of the diffuse TOX2 gene cluster that mediates the biosynthesis of the HC-toxin, cyclic tetrapeptide of structure cyclo(D-Pro-L-Ala-D-Ala-L-Aeo), where Aeo stands for 2-amino-9,10-epoxi-8-oxodecanoic acid (PubMed:11607305, PubMed:16593904, PubMed:8672886, Ref.4). HC-toxin is a determinant of specificity and virulence in the interaction between the producing fungus and its host, maize (PubMed:11607305). HTS1, contains four modules, one for each amino acid in HC-toxin, with the order of activation being most likely Pro, Ala, Ala, and Aeo (PubMed:11607305). In addition, HTS1 has one epimerase domain between modules 1 and 2, which is responsible for epimerizing L-Pro to D-Pro (PubMed:11607305). The absence of an epimerizing domain after module 3, for producing D-Ala, can be explained by the presence in the cluster of TOXG, an Ala racemase, which produces D-Ala for incorporation by HTS1 into HC-toxin (PubMed:10671527).
  Evidence for the pathway: experimental (PMID:16593904)
Member: Fatty acid synthase beta subunit TOXC, gene TOXC, UniProt Q92215, EC 2.3.1.86, 3.1.2.14, 2.3.1.39, 4.2.1.59, 1.3.1.9, 2.3.1.38
  acetyl-CoA + n malonyl-CoA + 2n NADPH + 4n H(+) = a long-chain-acyl-CoA + n CoA + n CO2 + 2n NADP(+).
  holo-[ACP] + acetyl-CoA = acetyl-[ACP] + CoA [RHEA:41788]
  holo-[ACP] + malonyl-CoA = malonyl-[ACP] + CoA [RHEA:41792]
  a (3R)-hydroxyacyl-[ACP] = a (2E)-enoyl-[ACP] + H2O [RHEA:13097]
  a 2,3-saturated acyl-[ACP] + NAD(+) = a (2E)-enoyl-[ACP] + NADH + H(+) [RHEA:10240]
  (9Z)-octadecenoyl-[ACP] + H2O = (9Z)-octadecenoate + holo-[ACP] + H(+) [RHEA:15057]
  Function: Fatty acid synthase beta subunit, part of the diffuse TOX2 gene cluster that mediates the biosynthesis of the HC-toxin, cyclic tetrapeptide of structure cyclo(D-Pro-L-Ala-D-Ala-L-Aeo), where Aeo stands for 2-amino-9,10-epoxi-8-oxodecanoic acid (PubMed:8672886, PubMed:9057326). HC-toxin is a determinant of specificity and virulence in the interaction between the producing fungus and its host, maize (PubMed:9057326). TOXC contribute to the synthesis of the decanoic backbone of 2-amino-9,10-epoxi-8-oxodecanoic acid, an essential precursor for the production of the major forms of HC-toxin by the non-ribosomal peptide synthetase HTS1 (PubMed:9057326).
  Evidence for the pathway: experimental (PMID:9057326)
Member: Aminotransferase TOXF, gene TOXF, UniProt Q9Y885, EC 2.6.1.-
  Cofactors: pyridoxal 5'-phosphate
  Function: Aminotransferase, part of the diffuse TOX2 gene cluster that mediates the biosynthesis of the HC-toxin, cyclic tetrapeptide of structure cyclo(D-Pro-L-Ala-D-Ala-L-Aeo), where Aeo stands for 2-amino-9,10-epoxi-8-oxodecanoic acid (PubMed:10627051). HC-toxin is a determinant of specificity and virulence in the interaction between the producing fungus and its host, maize (PubMed:10627051). TOXF contributes to the synthesis of 2-amino-9,10-epoxi-8-oxodecanoic acid, an essential precursor for the production of the major forms of HC-toxin by the non-ribosomal peptide synthetase HTS1 (PubMed:10627051).
  Evidence for the pathway: curator inference (PMID:10627051)
Member: Alanine racemase TOXG, gene TOXG, UniProt Q9UW18, EC 5.1.1.1
  L-alanine => D-alanine [RHEA:20249] PMID:10671527
  Cofactors: pyridoxal 5'-phosphate
  Function: Alanine racemase, part of the diffuse TOX2 gene cluster that mediates the biosynthesis of the HC-toxin, cyclic tetrapeptide of structure cyclo(D-Pro-L-Ala-D-Ala-L-Aeo), where Aeo stands for 2-amino-9,10-epoxi-8-oxodecanoic acid (PubMed:10671527). HC-toxin is a determinant of specificity and virulence in the interaction between the producing fungus and its host, maize (PubMed:10671527). TOXG catalyzes the conversion of L-alanine into D-alanine, an essential precursor for the production of the major forms of HC-toxin by the non-ribosomal peptide synthetase HTS1 (PubMed:10671527).
  Evidence for the pathway: experimental (PMID:10671527)
Member: Fatty acid synthase subunit alpha, gene TOXH, UniProt S5NIA2, EC 2.3.1.86, 1.1.1.100, 2.3.1.41
  acetyl-CoA + n malonyl-CoA + 2n NADPH + 4n H(+) = a long-chain-acyl-CoA + n CoA + n CO2 + 2n NADP(+).
  a fatty acyl-[ACP] + malonyl-[ACP] + H(+) = a 3-oxoacyl-[ACP] + holo-[ACP] + CO2 [RHEA:22836]
  a (3R)-hydroxyacyl-[ACP] + NADP(+) = a 3-oxoacyl-[ACP] + NADPH + H(+) [RHEA:17397]
  Cofactors: pantetheine 4'-phosphate
  Evidence for the pathway: curator inference (PMID:23865912)
